Reaction: NADH + decanal = (1R,2R,4R)-dihydrocarveol + NAD(+)
Not balanced or not checked.

The same reaction in each source database:
- ModelSEED: NAD + 3 H+ + (1R,2R,4R)-Dihydrocarveol = NADH + Decanal

Names: alcohol dehydrogenase [NAD(P)+]; ALCOHOL-DEHYDROGENASE-NADP+-RXN.c.metaexp.CPD-10027_CPD-8490_NAD_NADH; alcohol dehydrogenase [NAD(P)]; alcohol:NAD(P)+ oxidoreductase; aldehyde reductase (NADPH/NADH); retinal reductase; alcohol dehydrogenase [NAD(P)(+)]
EC numbers: 1.1.1.71 (alcohol dehydrogenase [NAD(P)(+)])
Source identifiers: ModelSEED rxn35769
MetaNetX MNXR181105
